Reaction: diphosphate (MNXM11) + dTTP_biomass (MNXM511641) = dTTP (MNXM394)
Not balanced or not checked.

The same reaction in each source database:
- ModelSEED: TTP = PPi + dTTP_biomass

Names: R_Bc34

Source identifiers: ModelSEED rxn31141
MetaNetX MNXR179681
